Curated chemical-gene interactions, Comparative Toxicogenomics Database
Organism: Homo sapiens

The compound results in increased expression of mRNA:
- CGB3, CYP19A1 (PMID 15941851)
- HSD17B1 (PMID 16513093)

The compound results in increased secretion of protein:
- CGB3 (PMID 15941851)

The compound results in increased activity of protein:
- HSD17B1 (PMID 16513093)

Interactions in context:
- the compound binds to and results in increased activity of PPARG protein (PMID 19497422)
- the compound inhibits the reaction [Rosiglitazone binds to PPARG protein] (PMID 19497422)
- the compound inhibits the reaction [triphenyltin chloride binds to PPARG protein] (PMID 19497422)

Compound: tetrabutyltin (MeSH C102881)
